PBX3: innate immunity interactions
Curated in InnateDB. Organism: Homo sapiens.

- HOXA9 physically interacts with PBX3 (physical interaction). pull down, PMID 10082572